Curated chemical-gene interactions, Comparative Toxicogenomics Database
Organism: Danio rerio

Interactions in context:
- the compound inhibits the reaction [Benzo(a)pyrene results in decreased expression of AXIN2 mRNA] (PMID 34597721)
- the compound inhibits the reaction [Benzo(a)pyrene results in increased expression of BAXA mRNA] (PMID 34597721)
- the compound inhibits the reaction [Benzo(a)pyrene results in increased cleavage of CASP3 protein] (PMID 34597721)
- the compound inhibits the reaction [Benzo(a)pyrene results in increased cleavage of CASP9 protein] (PMID 34597721)
- the compound inhibits the reaction [sodium arsenite results in increased expression of MAO mRNA] (PMID 36592900)
- the compound inhibits the reaction [Cadmium results in decreased expression of MSH6 mRNA] (PMID 23143036)
- the compound inhibits the reaction [Cadmium Chloride results in increased expression of MT2 mRNA] (PMID 22941245)
- the compound inhibits the reaction [N-(1,3-dimethylbutyl)-N'-phenyl-p-phenylenediamine quinone results in increased expression of NFE2L2A mRNA] (PMID 38311157)
- the compound inhibits the reaction [Benzo(a)pyrene results in increased expression of SOD1 mRNA] (PMID 34597721)
- the compound inhibits the reaction [Cadmium Chloride results in decreased expression of SOD1 mRNA] (PMID 22941245)
- the compound inhibits the reaction [N-(1,3-dimethylbutyl)-N'-phenyl-p-phenylenediamine quinone results in increased expression of SOD1 mRNA] (PMID 38311157)
- the compound inhibits the reaction [Benzo(a)pyrene results in increased expression of SOD2 mRNA] (PMID 34597721)
- the compound inhibits the reaction [N-(1,3-dimethylbutyl)-N'-phenyl-p-phenylenediamine quinone results in increased expression of SOD2 mRNA] (PMID 38311157)
- the compound inhibits the reaction [Benzo(a)pyrene results in decreased expression of SOX9B mRNA] (PMID 34597721)
- the compound inhibits the reaction [Benzo(a)pyrene results in increased expression of TP53 mRNA] (PMID 34597721)
- the compound inhibits the reaction [N-(1,3-dimethylbutyl)-N'-phenyl-p-phenylenediamine quinone results in increased phosphorylation of TP53 protein] (PMID 38311157)

Effects on cell and tissue processes:
- the compound inhibits the reaction [Benzo(a)pyrene results in increased apoptotic process], in Embryo, Nonmammalian, Heart (PMID 34597721)
- the compound affects cell population proliferation, in Liver, Cell Line (PMID 22941245)
- the compound inhibits the reaction [the compound affects cell population proliferation], in Liver, Cell Line (PMID 22941245)
- the compound inhibits the reaction [[[Atrazine affects cellular response to chemical stimulus] which results in decreased metabolism of Tretinoin] which results in increased abundance of Tretinoin], in Hepatocytes, Cell Line, Intracellular Space (PMID 35608517)
- the compound inhibits the reaction [[N-(1,3-dimethylbutyl)-N'-phenyl-p-phenylenediamine quinone results in increased cellular response to oxidative stress] which results in increased abundance of 8-Hydroxy-2'-Deoxyguanosine], in Embryo, Nonmammalian, Heart (PMID 38311157)
- the compound inhibits the reaction [[Benzo(a)pyrene affects embryo development] which affects heart development], in Heart (PMID 34597721)
- the compound inhibits the reaction [N-(1,3-dimethylbutyl)-N'-phenyl-p-phenylenediamine quinone results in decreased heart contraction], in Embryo, Nonmammalian, Heart (PMID 38311157)
- the compound inhibits the reaction [Benzo(a)pyrene affects heart development], in Heart (PMID 34597721)
- the compound inhibits the reaction [sodium arsenite results in increased monoamine oxidase activity], in Body Regions (PMID 36592900)
- the compound inhibits the reaction [2-(2-((3-(4-chlorophenyl)-1-methyl-1H-pyrazol-5-yloxy)methyl)phenyl)-3-methoxyacrylate results in increased negative regulation of angiogenesis], in Embryo, Nonmammalian, Head (PMID 36796616)
- the compound inhibits the reaction [2-(2-((3-(4-chlorophenyl)-1-methyl-1H-pyrazol-5-yloxy)methyl)phenyl)-3-methoxyacrylate results in increased negative regulation of blood vessel endothelial cell migration], in Embryo, Nonmammalian (PMID 36796616)
- the compound inhibits the reaction [sodium arsenite results in increased negative regulation of catalase activity], in Head (PMID 36592900)
- the compound inhibits the reaction [sodium arsenite results in increased negative regulation of dopamine secretion], in Body Regions (PMID 36592900)
- the compound inhibits the reaction [sodium arsenite results in increased negative regulation of locomotion], in Brain, Body Regions (PMID 36592900)
- the compound affects the reaction [[Cadmium Chloride results in increased abundance of Cadmium] which results in decreased otolith development], in Embryo, Nonmammalian, Saccule and Utricle (PMID 37060951)
- the compound inhibits the reaction [N-(1,3-dimethylbutyl)-N'-phenyl-p-phenylenediamine quinone results in increased positive regulation of apoptotic process], in Embryo, Nonmammalian, Heart (PMID 38311157)
- the compound inhibits the reaction [N-(1,3-dimethylbutyl)-N'-phenyl-p-phenylenediamine quinone results in increased positive regulation of extrinsic apoptotic signaling pathway], in Embryo, Nonmammalian, Heart (PMID 38311157)
- the compound inhibits the reaction [[N-(1,3-dimethylbutyl)-N'-phenyl-p-phenylenediamine quinone results in increased positive regulation of reactive oxygen species biosynthetic process] which results in increased abundance of Reactive Oxygen Species], in Embryo, Nonmammalian, Heart (PMID 38311157)
- the compound inhibits the reaction [[PINK1 protein affects the susceptibility to Rotenone] which affects reactive oxygen species biosynthetic process], in Embryo, Nonmammalian (PMID 28366621)
- the compound inhibits the reaction [[Benzo(a)pyrene affects reactive oxygen species metabolic process] which results in increased abundance of Reactive Oxygen Species], in Embryo, Nonmammalian, Heart (PMID 34597721)
- the compound inhibits the reaction [[Benzo(a)pyrene affects reactive oxygen species metabolic process] which results in increased abundance of Reactive Oxygen Species], in Embryo, Nonmammalian, Heart, Mitochondria (PMID 34597721)
- the compound inhibits the reaction [Benzo(a)pyrene affects regulation of mitochondrial membrane potential], in Embryo, Nonmammalian, Heart, Mitochondria (PMID 34597721)

Compound: Acetylcysteine (MeSH D000111)
